Pathway figure: Chicoric Acid: Natural Occurrence, Chemical Synthesis, Biosynthesis, and Their Bioactive Effects
Paper: Chicoric Acid: Natural Occurrence, Chemical Synthesis, Biosynthesis, and Their Bioactive Effects. Min Yang, et al. Front Chem. 2022;10:888673. PMC9262330, F9

Caption: Biosynthetic pathway of chicoric acid.
